A compound

Properties:
* Formula: C14H19N4O
* Exact mass: 259.1559
* Mol weight: 259.33

The compound described above: Pyrithiamine
KEGG compound C21111
Also called: 1-(4-Amino-2-methylpyrimid-5-ylmethyl)-3-(2-hydroxyethyl)-2-methylpyridinium

Cross-references:
* PubChem: 312642080
* PDB-CCD: 218[PDBj]
